Organism: Homo sapiens
Source: CORUM
Cell line: HeLa cells; HEK293T cells
Purification: coimmunoprecipitation
Reference: PMID 23969831

Subunits (2):
- ATL2 (atlastin GTPase 2): Atlastin-2
- ZFYVE27 (zinc finger FYVE-type containing 27): Protrudin

Complex: ATL2-ZFYVE27 complex
Protrudin binds all three human atlastins (atlastin-1, atlastin-2, and atlastin-3) and endoplasmic reticulum-shaping proteins and regulates network formation. The interaction with atlastins required protrudin residues 1-205.
Synonyms: Protrudin-Atlastin2 complex; ATL2-SPG33 complex
Functions: endoplasmic reticulum; vesicle-mediated transport; endoplasmic reticulum tubular network formation; endoplasmic reticulum tubular network maintenance
Disease: The protrudin gene (ZFYVE27) is mutated in a subset of individuals with hereditary spastic paraplegia (HSP), and protrudin is therefore also referred to as spastic paraplegia 33 (SPG33). It is suggested that protrudin contributes to the regulation of ER morphology and function, and that its deregulation by mutation is a causative defect in HSP (PMID:24668814).
